Enzyme: walK
Species: Bacillus subtilis
Database: iPTMnet
Note: the organism is that of the substrates

Substrates (phosphorylation sites) (1):
- walK (two-component sensor histidine kinase [YycG]): H386 (UniProt); PMID 11758928
